Causal activity model. Organism: Mus musculus.

1. L-glucuronate reductase activity, enabled by Akr1a1 [PMID 15769935]
   occurs in: cytosol [PMID 15769935, PMID 38160]
   part of: D-glucuronate catabolic process [PMID 38160]
   provides input for step 2 (Cryl1 L-gulonate 3-dehydrogenase activity)

2. L-gulonate 3-dehydrogenase activity, enabled by Cryl1 [PMID 15809331]
   occurs in: cytosol [PMID 38160]
   part of: D-glucuronate catabolic process [PMID 38160]
   provides input for step 3 (dehydro-L-gulonate decarboxylase activity)

3. dehydro-L-gulonate decarboxylase activity
   occurs in: cytosol
   part of: D-glucuronate catabolic process
   provides input for step 4 (Dcxr L-xylulose reductase (NADPH) activity)

4. L-xylulose reductase (NADPH) activity, enabled by Dcxr [PMID 11882650, PMID 22042873]
   occurs in: cytosol [PMID 38160]
   part of: D-glucuronate catabolic process [PMID 11882650, PMID 22042873]
   provides input for step 5 (Sord D-xylulose reductase activity)

5. D-xylulose reductase activity, enabled by Sord [PMID 3365415, PMID 38160]
   occurs in: cytosol [PMID 11882650, PMID 38160]
   part of: D-glucuronate catabolic process [PMID 38160]
   provides input for step 6 (Xylb D-xylulokinase activity)

6. D-xylulokinase activity, enabled by Xylb [PMID 23179721]
   occurs in: cytosol
   output: D-xylulose 5-phosphate(2-) [PMID 23179721]
   part of: D-glucuronate catabolic process [PMID 23179721]

Gene products: Akr1a1, Cryl1, Dcxr, Sord, Xylb

Model: Glucuronate catabolic process to xylulose 5-phosphate (Mouse)
Sourced from: gomodel:R-HSA-5661270